Organism: Homo sapiens
Source: UniProt family, family

Members (5):
ANP32A, ANP32B, ANP32CP, ANP32D, ANP32E

Category: ANP32